Pathway: biotin biosynthesis
Organism: Staphylococcus aureus (strain USA300)

Class: Cofactor biosynthesis

Sub-pathway: biotin from 7,8-diaminononanoate
Step 2 of 2: Biotin synthase, gene bioB (SAUSA300_2371), UniProt Q2FE72, EC 2.8.1.6
  (4R,5S)-dethiobiotin + (sulfur carrier)-SH + 2 reduced [2Fe-2S]-[ferredoxin] + 2 S-adenosyl-L-methionine = (sulfur carrier)-H + biotin + 2 5'-deoxyadenosine + 2 L-methionine + 2 oxidized [2Fe-2S]-[ferredoxin] [RHEA:22060]
  Cofactors: [4Fe-4S] cluster, [2Fe-2S] cluster
  Evidence for the pathway: by sequence model
